Category: Rectum
Organism: Homo sapiens
Source: UniProt tissue, tissue

Members (50):
1. AAGAB, ADM2, AMIGO2, AQP10, ASIC5, B4GALNT2, CCL28, CENPW, CES2, DUOX2, FABP6, GPBAR1, IRAG1, LAMP3, LCE1A, LCE1B, LCE1C, LCE1D, LCE1E, LCE1F, LCE2A, LCE2B, LCE2C, LCE2D, LCE3A, LCE3B, LCE3C, LCE3D, LCE3E, LCE4A, LCE5A, MOGAT3, MPTX1, MUCL3, OLA1, OSGEPL1, PGLYRP3, PRAC1, PROKR1, RAP2C, RASSF6, SDR16C5, SLC4A2, SLURP2, SOX17, TFF1, TMIGD2, TNFRSF6B, TRPV5, ZNF653